a (2E)-12-methyltridec-2-enoyl-[acp] (cpd48415) in ModelSEED biochemistry

formula C28H50N3O9PR2S, charge 0; SMILES *[NH2+][C@@H](COP(=O)([O-])OCC(C)(C)[C@@H](O)C(=O)NCCC(=O)NCCSC(=O)/C=C/CCCCCCCCC(C)C)C(*)=O

MetaCyc 12-Methyltridec-2-enoyl-ACPs

Formed in:
- a (3R)-3-hydroxy-12-methyltridecanoyl-[acp] <=> H2O + a (2E)-12-methyltridec-2-enoyl-[acp] (rxn57504)
- NAD + a 12-methyltridecanoyl-[acp] <=> NADH + H+ + a (2E)-12-methyltridec-2-enoyl-[acp] (rxn57780)
- NADP + a 12-methyltridecanoyl-[acp] <=> NADPH + H+ + a (2E)-12-methyltridec-2-enoyl-[acp] (rxn58067)